Target: H2BC1
Organism: Homo sapiens
Identifier: Q96A08
Protein name: Histone H2B type 1-A

Regulation collected from pathway and interaction resources:
- KAT8+MSL1+MSL2+MSL3 complex inhibits H2BC1 [SIGNOR; PMID 21726816]
- SLBP (Histone RNA hairpin-binding protein) activates H2BC1 [SIGNOR; PMID 19155325]
- Signalling regulators without a cited paper, each activates H2BC1: FOXM1 [Wang]
- Monoubiquitination at Lys36 by MSL3 [SIGNOR; PMID 21726816]; MSL1 [SIGNOR; PMID 21726816]; MSL2 [SIGNOR; PMID 21726816]; KAT8 [SIGNOR; PMID 21726816]

Intercellular roles and location: intracellular